(R)-2-Hydroxystearate (cpd01945) in ModelSEED biochemistry

formula C18H35O3, charge -1, mass 299.0; SMILES CCCCCCCCCCCCCCCC[C@@H](O)C(=O)[O-]; InChIKey KIHBGTRZFAVZRV-QGZVFWFLSA-M

Synonyms: (2R)-2-hydroxyoctadecanoate; (R)-2-hydroxyoctadecanoate; R-2-hydroxystearate

KEGG C03042; MetaCyc R-2-HYDROXYSTEARATE; ChEBI 57562

Formed in:
- O2 + 2 H+ + ocdca + 2 Fe(II)-[cytochrome b5] <=> H2O + (R)-2-Hydroxystearate + 2 Fe(III)-[cytochrome b5] (rxn51070)
Consumed in:
- NAD + (R)-2-Hydroxystearate <=> NADH + H+ + 2-Oxostearate (rxn02163, EC 1.1.1.98)